Organism: Mus musculus
Source: miRTarBase
Content: experimentally tested microRNA to target interactions; genes are those of the organism named

Weak evidence from HITS-CLIP, PMID 19536157 (1):
Alkbh1

Weak evidence from HITS-CLIP, PMID 21258322 (3):
- Fam107a (family with sequence similarity 107, member A)
- Kcnj16 (potassium inwardly-rectifying channel, subfamily J, member 16)
- Mpg (N-methylpurine-DNA glycosylase)

Weak evidence from HITS-CLIP, PMID 23142080 (5):
- Frmd4a (FERM domain containing 4A)
- Cysltr1 (cysteinyl leukotriene receptor 1)
- Pdzd2 (PDZ domain containing 2)
- Calcr (calcitonin receptor)
- B2m (beta-2 microglobulin)

Weak evidence from HITS-CLIP, PMID 23597149 (2):
Nsun3, Mocs1

Weak evidence from HITS-CLIP, PMID 25083871 (3):
- Calcoco1 (calcium binding and coiled coil domain 1)
- Adpgk (ADP-dependent glucokinase)
- Gfpt1 (glutamine fructose-6-phosphate transaminase 1)

microRNA: mmu-miR-466c-5p
